Relations of Homo sapiens TWF2 in Comparative Toxicogenomics Database, through Pathway Commons
This database curates links between chemicals and genes. Its gene-to-gene pairs are inferred by rule, often only because both genes are linked to the same chemical, so the cited papers may not show a direct effect.

TWF2 has its state changed by OGA.
TWF2 is affected by 17beta-estradiol [PMID 14699072]; 2,2',4,4'-Tetrabromodiphenyl ether [PMID 31675489]; 2,4,6-tribromophenol [PMID 31675489]; 2,4-dibromophenyl 2,4,6-tribromophenyl ether [PMID 31675489]; 2-methylcholine [PMID 21179406]; 3,3',5,5'-tetrabromobisphenol A [PMID 31675489]; 4,4'-sulfonyldiphenol [PMID 34186270]; Bisphenol B [PMID 34186270]; Copper [PMID 20971185]; Cuprizon [PMID 34122009]; Mercury [PMID 16823088]; N(alpha)-methyl-L-tryptophan [PMID 31054353]; acrylamide [PMID 32763439]; aflatoxin B1 [PMID 19770486, 21641981, 22100608]; all-trans-retinoic acid [PMID 15498508, 33167477]; benzatropine [PMID 34122009]; benzo[a]pyrene [PMID 21632981, 27901495]; bisphenol A [PMID 30903817, 31601247, 31675489]; bisphenol F [PMID 34186270]; cannabidiol [PMID 34122009]; cisplatin [PMID 27392435, 27594783]; copper(II) sulfate [PMID 19549813]; cyclosporin A [PMID 25562108]; decabromodiphenyl ether [PMID 31675489]; dibutyl phthalate [PMID 30218697].
TWF2 is affected by doxorubicin [PMID 29803840]; enzyme inhibitor [PMID 23301498]; fulvestrant [PMID 31601247]; ivermectin [PMID 32959892]; paracetamol [PMID 29067470]; phorbol 13-acetate 12-myristate [PMID 30218697]; picoxystrobin [PMID 33512557]; raloxifene hydrochloride [PMID 14699072]; ribonucleotide; tamibarotene [PMID 15498508]; tamoxifen [PMID 14699072]; testosterone enanthate [PMID 17440010].